Candidate Homo sapiens genes, from OCR of the figure and alias matching: SIRT4, IVD, MCCC1, GLS
Candidate Mus musculus genes, from OCR of the figure and alias matching: Sirt4, Ivd, Mccc1, Gls, gs, Gs

Caption: Nutrient oxidation in the mitochondria modulates adipogenesis. Branched-chain amino acids (BCAAs) and glucose catabolism within the mitochondria produce ATP and metabolic intermediates that promote adipogenesis. As such, leucine catabolism is an early regulator of adipogenesis that is initiated by a BCAA transaminase (BCAT) generating α-ketoisocaproic acid (a-KIC). a-KIC is irreversibly oxidized by the BCAA dehydrogenase (BCKDH) complex forming isovaleryl-CoA. Isovaleryl-CoA dehydrogenase (IVD) converts isovaleryl-CoA to methylcrotonyl-CoA. Sirtuin SIRT4 induction of methylcrotonyl-CoA carboxylase (MCCC1) promotes the carboxylation of 3-methylcrotonyl-CoA to 3-methylglutaconyl-CoA, which can be further oxidized to produce acetyl-CoA. BCAA catabolism promotes the PPARγ-mediated transcriptional adipogenic program. While a portion of glucose is oxidized to generate acetyl-CoA, some glucose is diverted away from the mitochondrial oxidation to the pentose phosphate pathway (PPP) to support the production of nicotinamide adenine dinucleotide phosphate (NADPH), a required cofactor for lipogenesis. Glutaminolysis appears to oppose adipogenesis, although the mechanistic understanding of fuel switching that supports adipogenesis is limited.
Paper: Weighing in on Adipogenesis. Elizabeth R. Nunn, et al. Front Physiol. 2022;13:821278. PMC8914022, F1
Pathway figure: Weighing in on Adipogenesis
